Candidate Mus musculus genes, from OCR of the figure and alias matching: Tsp1, Bc1, Cd36, Fas, Fasl

Caption: TSP-1-CD36 signaling induces apoptosis of tumor-associated endothelial cells. TSP-1 binds to CD36 on microvascular endothelial cells and induces the phosphorylation of the cytoplasmic protein tyrosine kinase P59fyn. Activated P59fyn stimulates caspase-3-like proteases, which activate and induce the phosphorylation of p38 mitogen-activated protein kinase (MAPK). Nuclear translocation of MAPK results in increased expression of caspase-3 and proapoptotic receptors, which leads to apoptosis. Furthermore, mitochondrial damage releases cytochrome C and reactive oxygen species (ROS), which also trigger the caspase-3 cascade to induce apoptosis. Moreover, TSP-1 biding to CD36 results in the recruitment of Src homology 2 domain-containing protein tyrosine phosphatase (SHP)-1 to the VEGFR2 complex and SHP-1-mediated dephosphorylation of VEGFR2, which inhibits the VEGF pathway and thus leads to anti-angiogenesis.
Paper: CD36 tango in cancer: signaling pathways and functions. Jingchun Wang, et al. Theranostics. 2019;9(17):4893-4908. PMC6691380, F3
Pathway figure: TSP-1-CD36 signaling induces apoptosis of tumor-associated endothelial cells
